Tet1 (MGI:MGI:1098693)
Organism: Mus musculus
Type: Gene Ontology causal activity model

Annotated activities:
- Tet1 acts causally upstream of or within positive regulation of gene expression via chromosomal CpG island demethylation (occurs in female pronucleus) [mutant phenotype: PMID 24291790]
- Tet1 acts causally upstream of or within positive regulation of gene expression via chromosomal CpG island demethylation [direct assay, mutant phenotype: PMID 20639862, PMID 21295276]
- Tet1 acts causally upstream of or within inner cell mass cell differentiation [mutant phenotype: PMID 21295276]
- Tet1 acts causally upstream of or within epigenetic programing of male pronucleus [mutant phenotype: PMID 24291790]
Other statements:
- Tet1 (located in nucleus) [direct assay: PMID 20639862]